# glutamate / aspartate ABC transporter

Organism: Escherichia coli K-12

## Transport
L-Glutamic acid [Periplasmic Space] + Adenosine triphosphate [Cytosol] + Water [Cytosol] => Adenosine diphosphate [Cytosol] + Phosphate [Cytosol] + Hydrogen Ion [Cytosol] + L-Glutamic acid [Cytosol]; enzyme in Inner Membrane
L-Aspartic acid [Periplasmic Space] + Adenosine triphosphate [Cytosol] + Water [Cytosol] => Adenosine diphosphate [Cytosol] + Phosphate [Cytosol] + Hydrogen Ion [Cytosol] + L-Aspartic acid [Cytosol]; enzyme in Inner Membrane
Water [Cytoplasm] + L-Glutamic acid [Periplasm] => Adenosine diphosphate [Cytosol] + Phosphate [Cytosol] + Hydrogen Ion [Cytosol] + L-Glutamic acid [Cytosol]; enzyme in Inner Membrane
Adenosine triphosphate [Cytosol] + Water [Cytosol] + L-Glutamic acid [Periplasm] => L-Glutamic acid [Cytosol] + Adenosine diphosphate [Cytosol] + Hydrogen Ion [Cytosol] + Phosphate [Cytosol]; enzyme in Inner Membrane
L-Aspartic acid [Periplasm] + Water [Periplasm] => L-Aspartic acid [Cytosol] + Adenosine diphosphate [Cytosol] + Hydrogen Ion [Cytosol] + Phosphate [Cytosol]; enzyme in Inner Membrane
L-Aspartic acid [Periplasm] + Water [Periplasm] => L-Aspartic acid [Cytosol] + Adenosine diphosphate [Cytosol] + Phosphate [Cytosol] + Hydrogen Ion [Cytosol]; enzyme in Inner Membrane
L-Glutamic acid [Periplasm] + Adenosine triphosphate [Cytosol] + Water [Cytosol] => L-Glutamic acid [Cytosol] + Adenosine diphosphate [Cytosol] + Hydrogen Ion [Cytosol] + Phosphate [Cytoplasm]; enzyme in Inner Membrane
L-Glutamic acid [Periplasm] + Water [Cytosol] + Adenosine triphosphate [Cytosol] => L-Glutamic acid [Cytosol] + Adenosine diphosphate [Cytosol] + Hydrogen Ion [Cytosol] + Phosphate [Cytosol]; enzyme in Inner Membrane

## Subunits
Glutamate/aspartate transport ATP-binding protein gltL (gltL, UniProt P0AAG3). Involved in nucleotide binding. Part of the binding-protein-dependent transport system for glutamate and aspartate. Probably responsible for energy coupling to the transport system.
Glutamate/aspartate transport system permease protein gltK (gltK, UniProt P0AER5). Part of the binding-protein-dependent transport system for aspartate/glutamate; probably responsible for the translocation of the substrate across the membrane.
Glutamate/aspartate transport system permease protein gltJ (gltJ, UniProt P0AER3). Part of the binding-protein-dependent transport system for aspartate/glutamate; probably responsible for the translocation of the substrate across the membrane.
Glutamate/aspartate periplasmic-binding protein (gltI, UniProt P37902). Part of the binding-protein-dependent transport system for glutamate and aspartate. Binds to both aspartate and glutamate.